Reaction: UMP + lipid X (Vibrio cholerae serogroup O1 El Tor) + 2 H(+) = UDP-2-N-[(3R)-3-hydroxytetradecanoyl]-3-O-[(3R)-3-hydroxydodecanoyl]-alpha-D-glucosamine + H2O
Mass and charge balanced.

The same reaction in each source database:
- MetaCyc: UDP-2-N-[(3R)-3-hydroxytetradecanoyl]-3-O-[(3R)-3-hydroxydodecanoyl]-alpha-D-glucosamine + H2O => lipid X (Vibrio cholerae serogroup O1 El Tor) + UMP + 2 H+

Names: UDP-2,3-diacylglucosamine diphosphatase
EC numbers: 3.6.1.54 (UDP-2,3-diacylglucosamine diphosphatase)
Source identifiers: MetaCyc RXN-23220
MetaNetX MNXR199892
